Organism: Homo sapiens
EC: 2.3.1.21

Reactions catalysed
Palmityl-CoA + L-Carnitine <=> L-Palmitoylcarnitine + Coenzyme A

Enzyme or complex: Carnitine O-palmitoyltransferase 2, mitochondrial (CPT2, UniProt P23786)